Therapeutic Effects of Natural Products on Cervical Cancer: Based on Inflammatory Pathways
Therapeutic Effects of Natural Products on Cervical Cancer: Based on Inflammatory Pathways. Zi-Wei Zhou, et al. Front Pharmacol. 2022;13:899208. PMC9136176, F3

Signaling pathways in the development stage of cervical cancer cells. E7 oncoproteins binds to the PRB-E2F complex, a step that separates E2F from pRb. In the case of high E2F expression, cells will pass the G1/S phase and pRb will eventually be degraded by the proteasome. The STAT3 signaling pathway can be activated by IL-6 to promote cell proliferation which can also be induced by HIF-1α, E5 can inhibit the expression of p21WAF1, thus promoting the separation of E2F from pRb, and regulate STAT3 by regulating EGFR.

Candidate Homo sapiens genes, from OCR of the figure and alias matching: EGFR, JAK2, STAT3
Candidate Mus musculus genes, from OCR of the figure and alias matching: Egfr, Hif1a, Jak2, Stat3
